Malonyl-CoA + Acetyl-CoA <=> Dodecanoyl-[acyl-carrier protein]
KEGG reaction R11671

Equation:
Malonyl-CoA + Acetyl-CoA <=> Dodecanoyl-[acyl-carrier protein]

Compounds:
  Acetyl-CoA (C00024, C23H38N7O17P3S)
  Malonyl-CoA (C00083, C24H38N7O19P3S)
  Dodecanoyl-[acyl-carrier protein] (C05223, C12H23OSR)

Pathways:
  Prodigiosin biosynthesis (map00333)
  Biosynthesis of secondary metabolites (map01110)

Orthologs:
  3-oxoacyl-[acyl-carrier protein] reductase (fabG, OAR1, K00059): budding yeast OAR1; Arabidopsis AT1G24360, AT3G03980, AT3G04000, AT4G13180, AT5G18210; E. coli fabG
  enoyl-[acyl-carrier protein] reductase I (fabI, K00208): Arabidopsis MOD1; E. coli fabI
  [acyl-carrier-protein] S-malonyltransferase (fabD, MCAT, K00645): human MCAT; budding yeast MCT1; Arabidopsis EMB3147; E. coli fabD
  dodecanoy-ACP synthase (redP, K21788)
  dodecanoy-ACP synthase (redR, K21789)
  acyl carrier protein (redQ, K21790)

Comment:
  multi-step reaction
  fatty acid synthesis

References:
  Williamson NR et al. Biosynthesis of the red antibiotic, prodigiosin, in Serratia: identification of a novel 2-methyl-3-n-amyl-pyrrole (MAP) assembly pathway, definition of the terminal condensing enzyme, and implications for undecylprodigiosin biosynthesis in Streptomyces. Mol Microbiol 56:971-89 (2005) PMID:15853884
